# KDM4A
Type: protein
Organism: Homo sapiens
Identifier: O75164
Protein name: Lysine-specific demethylase 4A

Curated causal relations that act on it:
- 2-oxoglutarate(2-) (small molecule) up-regulates the activity of KDM4A by chemical activation.
  Evidence (PMID 29981745): Histone lysine demethylases (KDMs) are 2-oxoglutarate-dependent dioxygenases (2-OGDDs) that regulate gene expression by altering chromatin structure.  2-OG is a central intermediate of the Krebs cycle, where it is produced by isocitrate dehydrogenase (IDH) isoenzymes 2 and 3.
- Cullin 1-RBX1-Skp1 (complex: RBX1, SKP1, CUL1) destabilizes KDM4A by ubiquitination.
  Evidence (PMID 21768309; Homo sapiens, breast cancer cell line): SCF(FBXO22) regulates histone H3 lysine 9 and 36 methylation levels by targeting histone demethylase KDM4A for ubiquitin-mediated proteasomal degradation
- FBXO22 (F-box only protein 22) destabilizes KDM4A by ubiquitination.
  Evidence (PMID 21768309; Homo sapiens, breast cancer cell line): SCF(FBXO22) regulates histone H3 lysine 9 and 36 methylation levels by targeting histone demethylase KDM4A for ubiquitin-mediated proteasomal degradation